Ap2a1: innate immunity interactions
Curated in InnateDB. Organism: Mus musculus.

- Eed interacts with Ap2a1 (physical association). coimmunoprecipitation, stem cell, embryo, PMID 24457600; affinity chromatography technology, PMID 24457600